Level of organisation: Cellular
Organ: nervous system
Component: process demyelination (MP:0000921), action increased
Component: process CNS demyelination (HP:0007305), action increased
Upstream events: Oligodendrocyte death, increased; Increase, Inflammation; Increase, Cell cycle disruption; Decreased, myelin basic protein expression in oligodendrocytes
Downstream events: Delayed neuropathy, increased; Impaired axonal insulation
Taxa (evidence): Homo sapiens
Sex: Unspecific

Name: Demyelination, increased
Key event 2266, AOP-Wiki

Part of:
- Inhibition of neuropathy target esterase leading to delayed neuropathy via lysolecithin cell membrane integration (AOP 543, as key event)
- Inhibition of neuropathy target esterase leading to delayed neuropathy via increased inflammation (AOP 544, as key event)
- Decreased thyroid hormone levels in the brain regulated via transport, metabolism and TR activation leading to decreased cognition and motor function (AOP 610, as key event)

How it works:
Demyelination is defined by the loss of myelin sheaths in nervous tissue, typically following insult from injury or disease. Demyelination is initiated by fractioning of myelin lamellae followed by removal of the fragments by proteolytic and lipolytic enzymes that can digest the myelin pieces (Cuzner & Norton, 1996; Höftberger & Lassmann, 2017). Considering myelin functions to maintain axon functionality and survival, once myelin is lost neurodegeneration ensues (Ohno & Ikenaka, 2019). Demyelinating lesions can occur anywhere within the CNS including on myelin surrounding axons of both sensory and motor neurons (Höftberger & Lassmann, 2017).

References:
Cuzner, M. L., & Norton, W. T. (1996). Biochemistry of Demyelination. Brain Pathology, 6(3), 231-242.
Höftberger, R., & Lassmann, H. (2017). Inflammatory demyelinating diseases of the central nervous system. Handbook of Clinical Neurology, 145, 263–283.
Ohno, N., & Ikenaka, K. (2019). Axonal and neuronal degeneration in myelin diseases. Neuroscience Research, 139, 48-57.